Areg (MGI:MGI:88068)
GO-CAM causal activity model. Organism: Mus musculus.

Annotated activities:
- Areg acts causally upstream of or within mammary gland branching involved in thelarche [PMID 17369357]
- Areg acts causally upstream of or within dichotomous subdivision of terminal units involved in mammary gland duct morphogenesis (occurs in mammary gland duct) [PMID 17369357]
- Areg acts causally upstream of or within response to estradiol [PMID 17369357]
- Areg acts causally upstream of or within positive regulation of peptidyl-tyrosine phosphorylation [PMID 8702723]
- Areg acts causally upstream of or within epithelial cell proliferation involved in mammary gland duct elongation (occurs in mammary gland duct) [PMID 17369357]
- Areg acts causally upstream of or within positive regulation of cell population proliferation [PMID 8702723]
- Areg acts causally upstream of or within mammary gland alveolus development (results in development of mammary gland alveolus) [PMID 10331984]
Other statements:
- Areg (located in cytoplasm) [PMID 8588926]
- Areg (located in intracellular anatomical structure) [PMID 8588926]
- Areg (located in nucleus) [PMID 8588926]